A biochemical reaction

[Equation]
Aklanonate + S-Adenosyl-L-methionine <=> Methyl aklanonate + S-Adenosyl-L-homocysteine

[Compounds]
S-Adenosyl-L-methionine (C00019, C15H22N6O5S)
S-Adenosyl-L-homocysteine (C00021, C14H20N6O5S)
Aklanonate (C12421, C21H16O8)
Methyl aklanonate (C12422, C22H18O8)

[Substrate-product pairs]
S-Adenosyl-L-methionine / S-Adenosyl-L-homocysteine (RC00003)
Aklanonate / Methyl aklanonate (RC00460)

[Pathways]
Biosynthesis of type II polyketide products (map01057)
Metabolic pathways (map01100)
Biosynthesis of secondary metabolites (map01110)

[Modules]
Nogalavinone/aklavinone biosynthesis, deoxynogalonate/deoxyaklanonate => nogalavinone/aklavinone (M00781)

Name of this reaction: S-adenosyl-L-methionine:aklanonate O-methyltransferase
KEGG reaction R06680

[Enzymes]
aklanonic acid methyltransferase (EC 2.1.1.288)

[Orthologs]
O-methyltransferase / aklanonic acid methyltransferase (snoaC, dnrC, K15942)

[Cross-references]
RHEA: 37878
